phytate degradation II (MetaCyc pathway)

8 reactions in ModelSEED biochemistry, ordered through shared intermediates.

1. H2O + Phytate <=> Phosphate + Inositol 1,2,3,5,6-pentakisphosphate
  myo-inositol-hexakisphosphate 4-phosphohydrolase, rxn02418; EC 3.1.3.26, 3.1.3.62; dG'0 2.5 +/- 0.4 kcal/mol (eQuilibrator)
2. H2O + Inositol 1,2,3,5,6-pentakisphosphate <=> Phosphate + 1D-myo-inositol (1,2,3,4) tetrakisphosphate
  RXN-7301.c, rxn24279; dG'0 1.0 +/- 0.4 kcal/mol (eQuilibrator)
3. H2O + 1D-myo-inositol (1,2,3,4) tetrakisphosphate <=> Phosphate + 1D-myo-inositol (1,2,3) trisphosphate
  RXN-7302.c, rxn24280; dG'0 -0.6 +/- 0.4 kcal/mol (eQuilibrator)
4. H2O + 1D-myo-inositol (1,2,3) trisphosphate <=> Phosphate + 1D-myo-inositol (1,2) biphosphate
  RXN-7250.c, rxn24274; dG'0 -2.1 +/- 0.4 kcal/mol (eQuilibrator)
5. H2O + 1D-myo-inositol (1,2) biphosphate => Phosphate + 1D-myo-inositol (2) monophosphate
  RXN-7246.c, rxn24270; dG'0 -3.7 +/- 0.4 kcal/mol (eQuilibrator)
6. H2O + 1D-myo-inositol (1,2,3,4) tetrakisphosphate <=> Phosphate + 1D-myo-inositol (2,3,4) trisphosphate
  RXN-7303.c, rxn24281; dG'0 -0.6 +/- 0.4 kcal/mol (eQuilibrator)
7. H2O + 1D-myo-inositol (2,3,4) trisphosphate <=> Phosphate + 1D-myo-inositol (2,4) bisphosphate
  RXN-7304.c, rxn24282; dG'0 -2.1 +/- 0.4 kcal/mol (eQuilibrator)
8. H2O + 1D-myo-inositol (2,4) bisphosphate => Phosphate + 1D-myo-inositol (2) monophosphate
  RXN-7305.c, rxn24283; dG'0 -3.7 +/- 0.4 kcal/mol (eQuilibrator)

Classes: Phytate Degradation; Cyclitol Degradation; Sugar Derivative Degradation; Secondary Metabolite Degradation; Degradation/Utilization/Assimilation